lead acetate
Rodentia, Comparative Toxicogenomics Database, MeSH C008261

Lead acetate results in decreased expression of protein:
- ASS1, ETFA, HGD, PHB1 (PMID 21247988)

Lead acetate results in increased expression of protein:
- CRYL1, KHK (PMID 21247988)

Lead acetate results in decreased activity of protein:
- SOD1 (PMID 24148954)

Interactions in context:
- lead acetate results in decreased expression of and results in decreased activity of CP protein (PMID 24148954)
- Quercetin inhibits the reaction [lead acetate results in decreased expression of CP protein] (PMID 24148954)
- Quercetin inhibits the reaction [lead acetate results in decreased activity of SOD1 protein] (PMID 24148954)
